FOXO3-mTOR Metabolic Cooperation in the Regulation of Erythroid Cell Maturation and Homeostasis
PMC4201594

Text mining of the figure suggests these Homo sapiens genes: HK1, ALDOA, GAPDH, PGK1, IDH2, IDH1, PGAM1, PDK1, LDHA, LDHB
